Cld1p (UniProt N1P9W4) (part 6 of 13)

Organism: Saccharomyces cerevisiae S288C

Metabolites
CL(12:0/12:0/16:1(11Z)/26:1(11Z)); CL(12:0/12:0/16:1(11Z)/26:1(9Z)); CL(12:0/12:0/16:1(11Z)/28:0); CL(12:0/12:0/16:1(11Z)/28:1(11Z)); CL(12:0/12:0/16:1(11Z)/28:1(9Z)); CL(12:0/12:0/16:1(11Z)/30:0); CL(12:0/12:0/16:1(9Z)/20:0); CL(12:0/12:0/16:1(9Z)/20:1(11Z)); CL(12:0/12:0/16:1(9Z)/20:1(13Z)); CL(12:0/12:0/16:1(9Z)/22:0); CL(12:0/12:0/16:1(9Z)/22:1(11Z)); CL(12:0/12:0/16:1(9Z)/22:1(9Z)); CL(12:0/12:0/16:1(9Z)/24:0); CL(12:0/12:0/16:1(9Z)/24:1(11Z)); CL(12:0/12:0/16:1(9Z)/24:1(9Z)); CL(12:0/12:0/16:1(9Z)/26:0); CL(12:0/12:0/16:1(9Z)/26:1(11Z)); CL(12:0/12:0/16:1(9Z)/26:1(9Z)); CL(12:0/12:0/16:1(9Z)/28:0); CL(12:0/12:0/16:1(9Z)/28:1(11Z)); CL(12:0/12:0/16:1(9Z)/28:1(9Z)); CL(12:0/12:0/16:1(9Z)/30:0); CL(12:0/12:0/18:0/18:1(11Z)); CL(12:0/12:0/18:0/18:1(9Z)); CL(12:0/12:0/18:0/20:0); CL(12:0/12:0/18:0/20:1(11Z)); CL(12:0/12:0/18:0/20:1(13Z)); CL(12:0/12:0/18:0/22:0); CL(12:0/12:0/18:0/22:1(11Z)); CL(12:0/12:0/18:0/22:1(9Z)); CL(12:0/12:0/18:0/24:0); CL(12:0/12:0/18:0/24:1(11Z)); CL(12:0/12:0/18:0/24:1(9Z)); CL(12:0/12:0/18:0/26:0); CL(12:0/12:0/18:0/26:1(11Z)); CL(12:0/12:0/18:0/26:1(9Z)); CL(12:0/12:0/18:0/28:0); CL(12:0/12:0/18:0/28:1(11Z)); CL(12:0/12:0/18:0/28:1(9Z)); CL(12:0/12:0/18:0/30:0); CL(12:0/12:0/18:1(11Z)/20:0); CL(12:0/12:0/18:1(11Z)/20:1(11Z)); CL(12:0/12:0/18:1(11Z)/20:1(13Z)); CL(12:0/12:0/18:1(11Z)/22:0); CL(12:0/12:0/18:1(11Z)/22:1(11Z)); CL(12:0/12:0/18:1(11Z)/22:1(9Z)); CL(12:0/12:0/18:1(11Z)/24:0); CL(12:0/12:0/18:1(11Z)/24:1(11Z)); CL(12:0/12:0/18:1(11Z)/24:1(9Z)); CL(12:0/12:0/18:1(11Z)/26:0); CL(12:0/12:0/18:1(11Z)/26:1(11Z)); CL(12:0/12:0/18:1(11Z)/26:1(9Z)); CL(12:0/12:0/18:1(11Z)/28:0); CL(12:0/12:0/18:1(11Z)/28:1(11Z)); CL(12:0/12:0/18:1(11Z)/28:1(9Z)); CL(12:0/12:0/18:1(11Z)/30:0); CL(12:0/12:0/18:1(9Z)/20:0); CL(12:0/12:0/18:1(9Z)/20:1(11Z)); CL(12:0/12:0/18:1(9Z)/20:1(13Z)); CL(12:0/12:0/18:1(9Z)/22:0); CL(12:0/12:0/18:1(9Z)/22:1(11Z)); CL(12:0/12:0/18:1(9Z)/22:1(9Z)); CL(12:0/12:0/18:1(9Z)/24:0); CL(12:0/12:0/18:1(9Z)/24:1(11Z)); CL(12:0/12:0/18:1(9Z)/24:1(9Z)); CL(12:0/12:0/18:1(9Z)/26:0); CL(12:0/12:0/18:1(9Z)/26:1(11Z)); CL(12:0/12:0/18:1(9Z)/26:1(9Z)); CL(12:0/12:0/18:1(9Z)/28:0); CL(12:0/12:0/18:1(9Z)/28:1(11Z)); CL(12:0/12:0/18:1(9Z)/28:1(9Z)); CL(12:0/12:0/18:1(9Z)/30:0); CL(12:0/12:0/20:0/20:1(11Z)); CL(12:0/12:0/20:0/20:1(13Z)); CL(12:0/12:0/20:0/22:0); CL(12:0/12:0/20:0/22:1(11Z)); CL(12:0/12:0/20:0/22:1(9Z)); CL(12:0/12:0/20:0/24:0); CL(12:0/12:0/20:0/24:1(11Z)); CL(12:0/12:0/20:0/24:1(9Z)); CL(12:0/12:0/20:0/26:0); CL(12:0/12:0/20:0/26:1(11Z)); CL(12:0/12:0/20:0/26:1(9Z)); CL(12:0/12:0/20:0/28:0); CL(12:0/12:0/20:0/28:1(11Z)); CL(12:0/12:0/20:0/28:1(9Z)); CL(12:0/12:0/20:1(11Z)/22:0); CL(12:0/12:0/20:1(11Z)/22:1(11Z)); CL(12:0/12:0/20:1(11Z)/22:1(9Z)); CL(12:0/12:0/20:1(11Z)/24:0); CL(12:0/12:0/20:1(11Z)/24:1(11Z)); CL(12:0/12:0/20:1(11Z)/24:1(9Z)); CL(12:0/12:0/20:1(11Z)/26:0); CL(12:0/12:0/20:1(11Z)/26:1(11Z)); CL(12:0/12:0/20:1(11Z)/26:1(9Z)); CL(12:0/12:0/20:1(11Z)/28:0); CL(12:0/12:0/20:1(11Z)/28:1(11Z)); CL(12:0/12:0/20:1(11Z)/28:1(9Z)); CL(12:0/12:0/20:1(13Z)/22:0); CL(12:0/12:0/20:1(13Z)/22:1(11Z)); CL(12:0/12:0/20:1(13Z)/22:1(9Z)); CL(12:0/12:0/20:1(13Z)/24:0); CL(12:0/12:0/20:1(13Z)/24:1(11Z)); CL(12:0/12:0/20:1(13Z)/24:1(9Z)); CL(12:0/12:0/20:1(13Z)/26:0); CL(12:0/12:0/20:1(13Z)/26:1(11Z)); CL(12:0/12:0/20:1(13Z)/26:1(9Z)); CL(12:0/12:0/20:1(13Z)/28:0); CL(12:0/12:0/20:1(13Z)/28:1(11Z)); CL(12:0/12:0/20:1(13Z)/28:1(9Z)); CL(12:0/12:0/22:0/22:1(11Z)); CL(12:0/12:0/22:0/22:1(9Z)); CL(12:0/12:0/22:0/24:0); CL(12:0/12:0/22:0/24:1(11Z)); CL(12:0/12:0/22:0/24:1(9Z)); CL(12:0/12:0/22:0/26:0); CL(12:0/12:0/22:0/26:1(11Z)); CL(12:0/12:0/22:0/26:1(9Z)); CL(12:0/12:0/22:1(11Z)/24:0); CL(12:0/12:0/22:1(11Z)/24:1(11Z)); CL(12:0/12:0/22:1(11Z)/24:1(9Z)); CL(12:0/12:0/22:1(11Z)/26:0); CL(12:0/12:0/22:1(11Z)/26:1(11Z)); CL(12:0/12:0/22:1(11Z)/26:1(9Z)); CL(12:0/12:0/22:1(9Z)/24:0); CL(12:0/12:0/22:1(9Z)/24:1(11Z)); CL(12:0/12:0/22:1(9Z)/24:1(9Z)); CL(12:0/12:0/22:1(9Z)/26:0); CL(12:0/12:0/22:1(9Z)/26:1(11Z)); CL(12:0/12:0/22:1(9Z)/26:1(9Z)); CL(12:0/12:0/23:1(11Z)/25:0); CL(12:0/12:0/23:1(11Z)/25:1(11Z)); CL(12:0/12:0/23:1(11Z)/25:1(9Z)); CL(12:0/12:0/23:1(9Z)/25:0); CL(12:0/12:0/23:1(9Z)/25:1(11Z)); CL(12:0/12:0/23:1(9Z)/25:1(9Z)); CL(12:0/12:0/24:1(11Z)/24:0); CL(12:0/12:0/24:1(9Z)/24:0); CL(12:0/14:0/14:0/18:0); CL(12:0/14:0/14:0/20:0); CL(12:0/14:0/14:0/20:1(11Z)); CL(12:0/14:0/14:0/20:1(13Z)); CL(12:0/14:0/14:0/22:0); CL(12:0/14:0/14:0/22:1(11Z)); CL(12:0/14:0/14:0/22:1(9Z)); CL(12:0/14:0/14:0/24:0); CL(12:0/14:0/14:0/24:1(11Z)); CL(12:0/14:0/14:0/24:1(9Z)); CL(12:0/14:0/14:0/26:0); CL(12:0/14:0/14:0/26:1(11Z)); CL(12:0/14:0/14:0/26:1(9Z)); CL(12:0/14:0/14:0/28:0); CL(12:0/14:0/14:0/28:1(11Z)); CL(12:0/14:0/14:0/28:1(9Z)); CL(12:0/14:0/14:0/30:0); CL(12:0/14:0/14:1(11Z)/20:0); CL(12:0/14:0/14:1(11Z)/20:1(11Z)); CL(12:0/14:0/14:1(11Z)/20:1(13Z)); CL(12:0/14:0/14:1(11Z)/22:0); CL(12:0/14:0/14:1(11Z)/22:1(11Z)); CL(12:0/14:0/14:1(11Z)/22:1(9Z)); CL(12:0/14:0/14:1(11Z)/24:0); CL(12:0/14:0/14:1(11Z)/24:1(11Z)); CL(12:0/14:0/14:1(11Z)/24:1(9Z)); CL(12:0/14:0/14:1(11Z)/26:0); CL(12:0/14:0/14:1(11Z)/26:1(11Z)); CL(12:0/14:0/14:1(11Z)/26:1(9Z)); CL(12:0/14:0/14:1(11Z)/28:0); CL(12:0/14:0/14:1(11Z)/28:1(11Z)); CL(12:0/14:0/14:1(11Z)/28:1(9Z)); CL(12:0/14:0/14:1(11Z)/30:0); CL(12:0/14:0/14:1(9Z)/20:0); CL(12:0/14:0/14:1(9Z)/20:1(11Z)); CL(12:0/14:0/14:1(9Z)/20:1(13Z)); CL(12:0/14:0/14:1(9Z)/22:0); CL(12:0/14:0/14:1(9Z)/22:1(11Z)); CL(12:0/14:0/14:1(9Z)/22:1(9Z)); CL(12:0/14:0/14:1(9Z)/24:0); CL(12:0/14:0/14:1(9Z)/24:1(11Z)); CL(12:0/14:0/14:1(9Z)/24:1(9Z)); CL(12:0/14:0/14:1(9Z)/26:0); CL(12:0/14:0/14:1(9Z)/26:1(11Z)); CL(12:0/14:0/14:1(9Z)/26:1(9Z)); CL(12:0/14:0/14:1(9Z)/28:0); CL(12:0/14:0/14:1(9Z)/28:1(11Z)); CL(12:0/14:0/14:1(9Z)/28:1(9Z)); CL(12:0/14:0/14:1(9Z)/30:0); CL(12:0/14:0/15:0/23:1(11Z)); CL(12:0/14:0/15:0/23:1(9Z)); CL(12:0/14:0/15:0/25:0); CL(12:0/14:0/15:0/25:1(11Z)); CL(12:0/14:0/15:0/25:1(9Z)); CL(12:0/14:0/15:0/27:0); CL(12:0/14:0/15:0/27:1(11Z)); CL(12:0/14:0/15:0/27:1(9Z)); CL(12:0/14:0/15:0/29:0); CL(12:0/14:0/15:1(11Z)/23:1(11Z)); CL(12:0/14:0/15:1(11Z)/23:1(9Z)); CL(12:0/14:0/15:1(11Z)/25:0); CL(12:0/14:0/15:1(11Z)/25:1(11Z)); CL(12:0/14:0/15:1(11Z)/25:1(9Z)); CL(12:0/14:0/15:1(11Z)/27:0); CL(12:0/14:0/15:1(11Z)/27:1(11Z)); CL(12:0/14:0/15:1(11Z)/27:1(9Z)); CL(12:0/14:0/15:1(11Z)/29:0); CL(12:0/14:0/15:1(9Z)/23:1(11Z)); CL(12:0/14:0/15:1(9Z)/23:1(9Z)); CL(12:0/14:0/15:1(9Z)/25:0); CL(12:0/14:0/15:1(9Z)/25:1(11Z)); CL(12:0/14:0/15:1(9Z)/25:1(9Z)); CL(12:0/14:0/15:1(9Z)/27:0); CL(12:0/14:0/15:1(9Z)/27:1(11Z)); CL(12:0/14:0/15:1(9Z)/27:1(9Z)); CL(12:0/14:0/15:1(9Z)/29:0); CL(12:0/14:0/16:0/16:0); CL(12:0/14:0/16:0/18:0); CL(12:0/14:0/16:0/18:1(11Z)); CL(12:0/14:0/16:0/18:1(9Z)); CL(12:0/14:0/16:0/20:0); CL(12:0/14:0/16:0/20:1(11Z)); CL(12:0/14:0/16:0/20:1(13Z)); CL(12:0/14:0/16:0/22:0); CL(12:0/14:0/16:0/22:1(11Z)); CL(12:0/14:0/16:0/22:1(9Z)); CL(12:0/14:0/16:0/24:0); CL(12:0/14:0/16:0/24:1(11Z)); CL(12:0/14:0/16:0/24:1(9Z)); CL(12:0/14:0/16:0/26:0); CL(12:0/14:0/16:0/26:1(11Z)); CL(12:0/14:0/16:0/26:1(9Z)); CL(12:0/14:0/16:0/28:0); CL(12:0/14:0/16:0/28:1(11Z)); CL(12:0/14:0/16:0/28:1(9Z)); CL(12:0/14:0/16:0/30:0); CL(12:0/14:0/16:1(11Z)/18:0); CL(12:0/14:0/16:1(11Z)/18:1(11Z)); CL(12:0/14:0/16:1(11Z)/18:1(9Z)); CL(12:0/14:0/16:1(11Z)/20:0); CL(12:0/14:0/16:1(11Z)/20:1(11Z)); CL(12:0/14:0/16:1(11Z)/20:1(13Z)); CL(12:0/14:0/16:1(11Z)/22:0); CL(12:0/14:0/16:1(11Z)/22:1(11Z)); CL(12:0/14:0/16:1(11Z)/22:1(9Z)); CL(12:0/14:0/16:1(11Z)/24:0); CL(12:0/14:0/16:1(11Z)/24:1(11Z)); CL(12:0/14:0/16:1(11Z)/24:1(9Z)); CL(12:0/14:0/16:1(11Z)/26:0); CL(12:0/14:0/16:1(11Z)/26:1(11Z)); CL(12:0/14:0/16:1(11Z)/26:1(9Z)); CL(12:0/14:0/16:1(11Z)/28:0); CL(12:0/14:0/16:1(11Z)/28:1(11Z)); CL(12:0/14:0/16:1(11Z)/28:1(9Z)); CL(12:0/14:0/16:1(11Z)/30:0); CL(12:0/14:0/16:1(9Z)/18:0); CL(12:0/14:0/16:1(9Z)/18:1(11Z)); CL(12:0/14:0/16:1(9Z)/18:1(9Z)); CL(12:0/14:0/16:1(9Z)/20:0); CL(12:0/14:0/16:1(9Z)/20:1(11Z)); CL(12:0/14:0/16:1(9Z)/20:1(13Z)); CL(12:0/14:0/16:1(9Z)/22:0); CL(12:0/14:0/16:1(9Z)/22:1(11Z)); CL(12:0/14:0/16:1(9Z)/22:1(9Z)); CL(12:0/14:0/16:1(9Z)/24:0); CL(12:0/14:0/16:1(9Z)/24:1(11Z)); CL(12:0/14:0/16:1(9Z)/24:1(9Z)); CL(12:0/14:0/16:1(9Z)/26:0); CL(12:0/14:0/16:1(9Z)/26:1(11Z)); CL(12:0/14:0/16:1(9Z)/26:1(9Z)); CL(12:0/14:0/16:1(9Z)/28:0); CL(12:0/14:0/16:1(9Z)/28:1(11Z)); CL(12:0/14:0/16:1(9Z)/28:1(9Z)); CL(12:0/14:0/16:1(9Z)/30:0); CL(12:0/14:0/18:0/18:0); CL(12:0/14:0/18:0/18:1(11Z)); CL(12:0/14:0/18:0/18:1(9Z)); CL(12:0/14:0/18:0/20:0); CL(12:0/14:0/18:0/20:1(11Z)); CL(12:0/14:0/18:0/20:1(13Z)); CL(12:0/14:0/18:0/22:0); CL(12:0/14:0/18:0/22:1(11Z)); CL(12:0/14:0/18:0/22:1(9Z)); CL(12:0/14:0/18:0/24:0); CL(12:0/14:0/18:0/24:1(11Z)); CL(12:0/14:0/18:0/24:1(9Z)); CL(12:0/14:0/18:0/26:0); CL(12:0/14:0/18:0/26:1(11Z)); CL(12:0/14:0/18:0/26:1(9Z)); CL(12:0/14:0/18:0/28:0); CL(12:0/14:0/18:0/28:1(11Z)); CL(12:0/14:0/18:0/28:1(9Z)); CL(12:0/14:0/18:1(11Z)/18:1(11Z)); CL(12:0/14:0/18:1(11Z)/18:1(9Z)); CL(12:0/14:0/18:1(11Z)/20:0); CL(12:0/14:0/18:1(11Z)/20:1(11Z)); CL(12:0/14:0/18:1(11Z)/20:1(13Z)); CL(12:0/14:0/18:1(11Z)/22:0); CL(12:0/14:0/18:1(11Z)/22:1(11Z)); CL(12:0/14:0/18:1(11Z)/22:1(9Z)); CL(12:0/14:0/18:1(11Z)/24:0); CL(12:0/14:0/18:1(11Z)/24:1(11Z)); CL(12:0/14:0/18:1(11Z)/24:1(9Z)); CL(12:0/14:0/18:1(11Z)/26:0); CL(12:0/14:0/18:1(11Z)/26:1(11Z)); CL(12:0/14:0/18:1(11Z)/26:1(9Z)); CL(12:0/14:0/18:1(11Z)/28:0); CL(12:0/14:0/18:1(11Z)/28:1(11Z)); CL(12:0/14:0/18:1(11Z)/28:1(9Z)); CL(12:0/14:0/18:1(9Z)/18:1(11Z)); CL(12:0/14:0/18:1(9Z)/18:1(9Z)); CL(12:0/14:0/18:1(9Z)/20:0); CL(12:0/14:0/18:1(9Z)/20:1(11Z)); CL(12:0/14:0/18:1(9Z)/20:1(13Z)); CL(12:0/14:0/18:1(9Z)/22:0); CL(12:0/14:0/18:1(9Z)/22:1(11Z)); CL(12:0/14:0/18:1(9Z)/22:1(9Z)); CL(12:0/14:0/18:1(9Z)/24:0); CL(12:0/14:0/18:1(9Z)/24:1(11Z)); CL(12:0/14:0/18:1(9Z)/24:1(9Z)); CL(12:0/14:0/18:1(9Z)/26:0); CL(12:0/14:0/18:1(9Z)/26:1(11Z)); CL(12:0/14:0/18:1(9Z)/26:1(9Z)); CL(12:0/14:0/18:1(9Z)/28:0); CL(12:0/14:0/18:1(9Z)/28:1(11Z)); CL(12:0/14:0/18:1(9Z)/28:1(9Z)); CL(12:0/14:0/20:0/20:0); CL(12:0/14:0/20:0/20:1(11Z)); CL(12:0/14:0/20:0/20:1(13Z)); CL(12:0/14:0/20:0/22:0); CL(12:0/14:0/20:0/22:1(11Z)); CL(12:0/14:0/20:0/22:1(9Z)); CL(12:0/14:0/20:0/24:0); CL(12:0/14:0/20:0/24:1(11Z)); CL(12:0/14:0/20:0/24:1(9Z)); CL(12:0/14:0/20:0/26:0); CL(12:0/14:0/20:0/26:1(11Z)); CL(12:0/14:0/20:0/26:1(9Z)); CL(12:0/14:0/20:1(11Z)/20:1(11Z)); CL(12:0/14:0/20:1(11Z)/20:1(13Z)); CL(12:0/14:0/20:1(11Z)/22:0); CL(12:0/14:0/20:1(11Z)/22:1(11Z)); CL(12:0/14:0/20:1(11Z)/22:1(9Z)); CL(12:0/14:0/20:1(11Z)/24:0); CL(12:0/14:0/20:1(11Z)/24:1(11Z)); CL(12:0/14:0/20:1(11Z)/24:1(9Z)); CL(12:0/14:0/20:1(11Z)/26:0); CL(12:0/14:0/20:1(11Z)/26:1(11Z)); CL(12:0/14:0/20:1(11Z)/26:1(9Z)); CL(12:0/14:0/20:1(13Z)/20:1(11Z)); CL(12:0/14:0/20:1(13Z)/20:1(13Z)); CL(12:0/14:0/20:1(13Z)/22:0); CL(12:0/14:0/20:1(13Z)/22:1(11Z)); CL(12:0/14:0/20:1(13Z)/22:1(9Z)); CL(12:0/14:0/20:1(13Z)/24:0); CL(12:0/14:0/20:1(13Z)/24:1(11Z)); CL(12:0/14:0/20:1(13Z)/24:1(9Z)); CL(12:0/14:0/20:1(13Z)/26:0); CL(12:0/14:0/20:1(13Z)/26:1(11Z)); CL(12:0/14:0/20:1(13Z)/26:1(9Z)); CL(12:0/14:0/22:0/22:0); CL(12:0/14:0/22:0/22:1(11Z)); CL(12:0/14:0/22:0/22:1(9Z)); CL(12:0/14:0/22:0/24:0); CL(12:0/14:0/22:0/24:1(11Z)); CL(12:0/14:0/22:0/24:1(9Z)); CL(12:0/14:0/22:1(11Z)/22:1(11Z)); CL(12:0/14:0/22:1(11Z)/22:1(9Z)); CL(12:0/14:0/22:1(11Z)/24:0); CL(12:0/14:0/22:1(11Z)/24:1(11Z)); CL(12:0/14:0/22:1(11Z)/24:1(9Z)); CL(12:0/14:0/22:1(9Z)/22:1(11Z)); CL(12:0/14:0/22:1(9Z)/22:1(9Z)); CL(12:0/14:0/22:1(9Z)/24:0); CL(12:0/14:0/22:1(9Z)/24:1(11Z)); CL(12:0/14:0/22:1(9Z)/24:1(9Z)); CL(12:0/14:0/23:1(11Z)/23:1(11Z)); CL(12:0/14:0/23:1(11Z)/23:1(9Z)); CL(12:0/14:0/23:1(9Z)/23:1(11Z)); CL(12:0/14:0/23:1(9Z)/23:1(9Z)); CL(12:0/14:1(11Z)/14:1(11Z)/20:0); CL(12:0/14:1(11Z)/14:1(11Z)/20:1(11Z)); CL(12:0/14:1(11Z)/14:1(11Z)/20:1(13Z)); CL(12:0/14:1(11Z)/14:1(11Z)/22:0); CL(12:0/14:1(11Z)/14:1(11Z)/22:1(11Z)); CL(12:0/14:1(11Z)/14:1(11Z)/22:1(9Z)); CL(12:0/14:1(11Z)/14:1(11Z)/24:0); CL(12:0/14:1(11Z)/14:1(11Z)/24:1(11Z)); CL(12:0/14:1(11Z)/14:1(11Z)/24:1(9Z)); CL(12:0/14:1(11Z)/14:1(11Z)/26:0); CL(12:0/14:1(11Z)/14:1(11Z)/26:1(11Z)); CL(12:0/14:1(11Z)/14:1(11Z)/26:1(9Z)); CL(12:0/14:1(11Z)/14:1(11Z)/28:0); CL(12:0/14:1(11Z)/14:1(11Z)/28:1(11Z)); CL(12:0/14:1(11Z)/14:1(11Z)/28:1(9Z)); CL(12:0/14:1(11Z)/14:1(11Z)/30:0); CL(12:0/14:1(11Z)/14:1(9Z)/20:0); CL(12:0/14:1(11Z)/14:1(9Z)/20:1(11Z)); CL(12:0/14:1(11Z)/14:1(9Z)/20:1(13Z)); CL(12:0/14:1(11Z)/14:1(9Z)/22:0); CL(12:0/14:1(11Z)/14:1(9Z)/22:1(11Z)); CL(12:0/14:1(11Z)/14:1(9Z)/22:1(9Z)); CL(12:0/14:1(11Z)/14:1(9Z)/24:0); CL(12:0/14:1(11Z)/14:1(9Z)/24:1(11Z)); CL(12:0/14:1(11Z)/14:1(9Z)/24:1(9Z)); CL(12:0/14:1(11Z)/14:1(9Z)/26:0); CL(12:0/14:1(11Z)/14:1(9Z)/26:1(11Z)); CL(12:0/14:1(11Z)/14:1(9Z)/26:1(9Z)); CL(12:0/14:1(11Z)/14:1(9Z)/28:0); CL(12:0/14:1(11Z)/14:1(9Z)/28:1(11Z)); CL(12:0/14:1(11Z)/14:1(9Z)/28:1(9Z)); CL(12:0/14:1(11Z)/14:1(9Z)/30:0); CL(12:0/14:1(11Z)/15:0/23:1(11Z)); CL(12:0/14:1(11Z)/15:0/23:1(9Z)); CL(12:0/14:1(11Z)/15:0/25:0); CL(12:0/14:1(11Z)/15:0/25:1(11Z)); CL(12:0/14:1(11Z)/15:0/25:1(9Z)); CL(12:0/14:1(11Z)/15:0/27:0); CL(12:0/14:1(11Z)/15:0/27:1(11Z)); CL(12:0/14:1(11Z)/15:0/27:1(9Z)); CL(12:0/14:1(11Z)/15:0/29:0); CL(12:0/14:1(11Z)/15:1(11Z)/23:1(11Z)); CL(12:0/14:1(11Z)/15:1(11Z)/23:1(9Z)); CL(12:0/14:1(11Z)/15:1(11Z)/25:0); CL(12:0/14:1(11Z)/15:1(11Z)/25:1(11Z)); CL(12:0/14:1(11Z)/15:1(11Z)/25:1(9Z)); CL(12:0/14:1(11Z)/15:1(11Z)/27:0); CL(12:0/14:1(11Z)/15:1(11Z)/27:1(11Z)); CL(12:0/14:1(11Z)/15:1(11Z)/27:1(9Z)); CL(12:0/14:1(11Z)/15:1(11Z)/29:0); CL(12:0/14:1(11Z)/15:1(9Z)/23:1(11Z)); CL(12:0/14:1(11Z)/15:1(9Z)/23:1(9Z)); CL(12:0/14:1(11Z)/15:1(9Z)/25:0); CL(12:0/14:1(11Z)/15:1(9Z)/25:1(11Z)); CL(12:0/14:1(11Z)/15:1(9Z)/25:1(9Z)); CL(12:0/14:1(11Z)/15:1(9Z)/27:0); CL(12:0/14:1(11Z)/15:1(9Z)/27:1(11Z)); CL(12:0/14:1(11Z)/15:1(9Z)/27:1(9Z)); CL(12:0/14:1(11Z)/15:1(9Z)/29:0); CL(12:0/14:1(11Z)/16:0/18:0); CL(12:0/14:1(11Z)/16:0/18:1(11Z)); CL(12:0/14:1(11Z)/16:0/18:1(9Z)); CL(12:0/14:1(11Z)/16:0/20:0); CL(12:0/14:1(11Z)/16:0/20:1(11Z)); CL(12:0/14:1(11Z)/16:0/20:1(13Z)); CL(12:0/14:1(11Z)/16:0/22:0); CL(12:0/14:1(11Z)/16:0/22:1(11Z)); CL(12:0/14:1(11Z)/16:0/22:1(9Z)); CL(12:0/14:1(11Z)/16:0/24:0); CL(12:0/14:1(11Z)/16:0/24:1(11Z)); CL(12:0/14:1(11Z)/16:0/24:1(9Z)); CL(12:0/14:1(11Z)/16:0/26:0); CL(12:0/14:1(11Z)/16:0/26:1(11Z)); CL(12:0/14:1(11Z)/16:0/26:1(9Z)); CL(12:0/14:1(11Z)/16:0/28:0); CL(12:0/14:1(11Z)/16:0/28:1(11Z)); CL(12:0/14:1(11Z)/16:0/28:1(9Z)); CL(12:0/14:1(11Z)/16:0/30:0); CL(12:0/14:1(11Z)/16:1(11Z)/18:0); CL(12:0/14:1(11Z)/16:1(11Z)/18:1(11Z)); CL(12:0/14:1(11Z)/16:1(11Z)/18:1(9Z)); CL(12:0/14:1(11Z)/16:1(11Z)/20:0); CL(12:0/14:1(11Z)/16:1(11Z)/20:1(11Z)); CL(12:0/14:1(11Z)/16:1(11Z)/20:1(13Z)); CL(12:0/14:1(11Z)/16:1(11Z)/22:0); CL(12:0/14:1(11Z)/16:1(11Z)/22:1(11Z)); CL(12:0/14:1(11Z)/16:1(11Z)/22:1(9Z)); CL(12:0/14:1(11Z)/16:1(11Z)/24:0); CL(12:0/14:1(11Z)/16:1(11Z)/24:1(11Z)); CL(12:0/14:1(11Z)/16:1(11Z)/24:1(9Z)); CL(12:0/14:1(11Z)/16:1(11Z)/26:0); CL(12:0/14:1(11Z)/16:1(11Z)/26:1(11Z)); CL(12:0/14:1(11Z)/16:1(11Z)/26:1(9Z)); CL(12:0/14:1(11Z)/16:1(11Z)/28:0); CL(12:0/14:1(11Z)/16:1(11Z)/28:1(11Z)); CL(12:0/14:1(11Z)/16:1(11Z)/28:1(9Z)); CL(12:0/14:1(11Z)/16:1(11Z)/30:0); CL(12:0/14:1(11Z)/16:1(9Z)/18:0); CL(12:0/14:1(11Z)/16:1(9Z)/18:1(11Z)); CL(12:0/14:1(11Z)/16:1(9Z)/18:1(9Z)); CL(12:0/14:1(11Z)/16:1(9Z)/20:0); CL(12:0/14:1(11Z)/16:1(9Z)/20:1(11Z)); CL(12:0/14:1(11Z)/16:1(9Z)/20:1(13Z)); CL(12:0/14:1(11Z)/16:1(9Z)/22:0); CL(12:0/14:1(11Z)/16:1(9Z)/22:1(11Z)); CL(12:0/14:1(11Z)/16:1(9Z)/22:1(9Z)); CL(12:0/14:1(11Z)/16:1(9Z)/24:0); CL(12:0/14:1(11Z)/16:1(9Z)/24:1(11Z)); CL(12:0/14:1(11Z)/16:1(9Z)/24:1(9Z)); CL(12:0/14:1(11Z)/16:1(9Z)/26:0); CL(12:0/14:1(11Z)/16:1(9Z)/26:1(11Z)); CL(12:0/14:1(11Z)/16:1(9Z)/26:1(9Z)); CL(12:0/14:1(11Z)/16:1(9Z)/28:0); CL(12:0/14:1(11Z)/16:1(9Z)/28:1(11Z)); CL(12:0/14:1(11Z)/16:1(9Z)/28:1(9Z)); CL(12:0/14:1(11Z)/16:1(9Z)/30:0); CL(12:0/14:1(11Z)/18:0/18:0); CL(12:0/14:1(11Z)/18:0/18:1(11Z)); CL(12:0/14:1(11Z)/18:0/18:1(9Z)); CL(12:0/14:1(11Z)/18:0/20:0); CL(12:0/14:1(11Z)/18:0/20:1(11Z)); CL(12:0/14:1(11Z)/18:0/20:1(13Z)); CL(12:0/14:1(11Z)/18:0/22:0); CL(12:0/14:1(11Z)/18:0/22:1(11Z)); CL(12:0/14:1(11Z)/18:0/22:1(9Z)); CL(12:0/14:1(11Z)/18:0/24:0); CL(12:0/14:1(11Z)/18:0/24:1(11Z)); CL(12:0/14:1(11Z)/18:0/24:1(9Z)); CL(12:0/14:1(11Z)/18:0/26:0); CL(12:0/14:1(11Z)/18:0/26:1(11Z)); CL(12:0/14:1(11Z)/18:0/26:1(9Z)); CL(12:0/14:1(11Z)/18:0/28:0); CL(12:0/14:1(11Z)/18:0/28:1(11Z)); CL(12:0/14:1(11Z)/18:0/28:1(9Z)); CL(12:0/14:1(11Z)/18:1(11Z)/18:1(11Z)); CL(12:0/14:1(11Z)/18:1(11Z)/18:1(9Z)); CL(12:0/14:1(11Z)/18:1(11Z)/20:0); CL(12:0/14:1(11Z)/18:1(11Z)/20:1(11Z)); CL(12:0/14:1(11Z)/18:1(11Z)/20:1(13Z)); CL(12:0/14:1(11Z)/18:1(11Z)/22:0); CL(12:0/14:1(11Z)/18:1(11Z)/22:1(11Z)); CL(12:0/14:1(11Z)/18:1(11Z)/22:1(9Z)); CL(12:0/14:1(11Z)/18:1(11Z)/24:0); CL(12:0/14:1(11Z)/18:1(11Z)/24:1(11Z)); CL(12:0/14:1(11Z)/18:1(11Z)/24:1(9Z)); CL(12:0/14:1(11Z)/18:1(11Z)/26:0); CL(12:0/14:1(11Z)/18:1(11Z)/26:1(11Z)); CL(12:0/14:1(11Z)/18:1(11Z)/26:1(9Z)); CL(12:0/14:1(11Z)/18:1(11Z)/28:0); CL(12:0/14:1(11Z)/18:1(11Z)/28:1(11Z)); CL(12:0/14:1(11Z)/18:1(11Z)/28:1(9Z)); CL(12:0/14:1(11Z)/18:1(9Z)/18:1(11Z)); CL(12:0/14:1(11Z)/18:1(9Z)/18:1(9Z)); CL(12:0/14:1(11Z)/18:1(9Z)/20:0); CL(12:0/14:1(11Z)/18:1(9Z)/20:1(11Z)); CL(12:0/14:1(11Z)/18:1(9Z)/20:1(13Z)); CL(12:0/14:1(11Z)/18:1(9Z)/22:0); CL(12:0/14:1(11Z)/18:1(9Z)/22:1(11Z)); CL(12:0/14:1(11Z)/18:1(9Z)/22:1(9Z)); CL(12:0/14:1(11Z)/18:1(9Z)/24:0); CL(12:0/14:1(11Z)/18:1(9Z)/24:1(11Z)); CL(12:0/14:1(11Z)/18:1(9Z)/24:1(9Z)); CL(12:0/14:1(11Z)/18:1(9Z)/26:0); CL(12:0/14:1(11Z)/18:1(9Z)/26:1(11Z)); CL(12:0/14:1(11Z)/18:1(9Z)/26:1(9Z)); CL(12:0/14:1(11Z)/18:1(9Z)/28:0); CL(12:0/14:1(11Z)/18:1(9Z)/28:1(11Z)); CL(12:0/14:1(11Z)/18:1(9Z)/28:1(9Z)); CL(12:0/14:1(11Z)/20:0/20:0); CL(12:0/14:1(11Z)/20:0/20:1(11Z)); CL(12:0/14:1(11Z)/20:0/20:1(13Z)); CL(12:0/14:1(11Z)/20:0/22:0); CL(12:0/14:1(11Z)/20:0/22:1(11Z)); CL(12:0/14:1(11Z)/20:0/22:1(9Z)); CL(12:0/14:1(11Z)/20:0/24:0); CL(12:0/14:1(11Z)/20:0/24:1(11Z)); CL(12:0/14:1(11Z)/20:0/24:1(9Z)); CL(12:0/14:1(11Z)/20:0/26:0); CL(12:0/14:1(11Z)/20:0/26:1(11Z)); CL(12:0/14:1(11Z)/20:0/26:1(9Z)); CL(12:0/14:1(11Z)/20:1(11Z)/20:1(11Z)); CL(12:0/14:1(11Z)/20:1(11Z)/20:1(13Z)); CL(12:0/14:1(11Z)/20:1(11Z)/22:0); CL(12:0/14:1(11Z)/20:1(11Z)/22:1(11Z)); CL(12:0/14:1(11Z)/20:1(11Z)/22:1(9Z)); CL(12:0/14:1(11Z)/20:1(11Z)/24:0); CL(12:0/14:1(11Z)/20:1(11Z)/24:1(11Z)); CL(12:0/14:1(11Z)/20:1(11Z)/24:1(9Z)); CL(12:0/14:1(11Z)/20:1(11Z)/26:0); CL(12:0/14:1(11Z)/20:1(11Z)/26:1(11Z)); CL(12:0/14:1(11Z)/20:1(11Z)/26:1(9Z)); CL(12:0/14:1(11Z)/20:1(13Z)/20:1(11Z)); CL(12:0/14:1(11Z)/20:1(13Z)/20:1(13Z)); CL(12:0/14:1(11Z)/20:1(13Z)/22:0); CL(12:0/14:1(11Z)/20:1(13Z)/22:1(11Z)); CL(12:0/14:1(11Z)/20:1(13Z)/22:1(9Z)); CL(12:0/14:1(11Z)/20:1(13Z)/24:0); CL(12:0/14:1(11Z)/20:1(13Z)/24:1(11Z)); CL(12:0/14:1(11Z)/20:1(13Z)/24:1(9Z)); CL(12:0/14:1(11Z)/20:1(13Z)/26:0); CL(12:0/14:1(11Z)/20:1(13Z)/26:1(11Z)); CL(12:0/14:1(11Z)/20:1(13Z)/26:1(9Z)); CL(12:0/14:1(11Z)/22:0/22:0); CL(12:0/14:1(11Z)/22:0/22:1(11Z)); CL(12:0/14:1(11Z)/22:0/22:1(9Z)); CL(12:0/14:1(11Z)/22:0/24:0); CL(12:0/14:1(11Z)/22:0/24:1(11Z)); CL(12:0/14:1(11Z)/22:0/24:1(9Z)); CL(12:0/14:1(11Z)/22:1(11Z)/22:1(11Z)); CL(12:0/14:1(11Z)/22:1(11Z)/22:1(9Z)); CL(12:0/14:1(11Z)/22:1(11Z)/24:0); CL(12:0/14:1(11Z)/22:1(11Z)/24:1(11Z)); CL(12:0/14:1(11Z)/22:1(11Z)/24:1(9Z)); CL(12:0/14:1(11Z)/22:1(9Z)/22:1(11Z)); CL(12:0/14:1(11Z)/22:1(9Z)/22:1(9Z)); CL(12:0/14:1(11Z)/22:1(9Z)/24:0); CL(12:0/14:1(11Z)/22:1(9Z)/24:1(11Z)); CL(12:0/14:1(11Z)/22:1(9Z)/24:1(9Z)); CL(12:0/14:1(11Z)/23:1(11Z)/23:1(11Z)); CL(12:0/14:1(11Z)/23:1(11Z)/23:1(9Z)); CL(12:0/14:1(11Z)/23:1(9Z)/23:1(11Z)); CL(12:0/14:1(11Z)/23:1(9Z)/23:1(9Z)); CL(12:0/14:1(9Z)/14:1(11Z)/20:0); CL(12:0/14:1(9Z)/14:1(11Z)/20:1(11Z)); CL(12:0/14:1(9Z)/14:1(11Z)/20:1(13Z)); CL(12:0/14:1(9Z)/14:1(11Z)/22:0); CL(12:0/14:1(9Z)/14:1(11Z)/22:1(11Z)); CL(12:0/14:1(9Z)/14:1(11Z)/22:1(9Z)); CL(12:0/14:1(9Z)/14:1(11Z)/24:0); CL(12:0/14:1(9Z)/14:1(11Z)/24:1(11Z)); CL(12:0/14:1(9Z)/14:1(11Z)/24:1(9Z)); CL(12:0/14:1(9Z)/14:1(11Z)/26:0); CL(12:0/14:1(9Z)/14:1(11Z)/26:1(11Z)); CL(12:0/14:1(9Z)/14:1(11Z)/26:1(9Z)); CL(12:0/14:1(9Z)/14:1(11Z)/28:0); CL(12:0/14:1(9Z)/14:1(11Z)/28:1(11Z)); CL(12:0/14:1(9Z)/14:1(11Z)/28:1(9Z)); CL(12:0/14:1(9Z)/14:1(11Z)/30:0); CL(12:0/14:1(9Z)/14:1(9Z)/20:0); CL(12:0/14:1(9Z)/14:1(9Z)/20:1(11Z)); CL(12:0/14:1(9Z)/14:1(9Z)/20:1(13Z)); CL(12:0/14:1(9Z)/14:1(9Z)/22:0); CL(12:0/14:1(9Z)/14:1(9Z)/22:1(11Z)); CL(12:0/14:1(9Z)/14:1(9Z)/22:1(9Z)); CL(12:0/14:1(9Z)/14:1(9Z)/24:0); CL(12:0/14:1(9Z)/14:1(9Z)/24:1(11Z)); CL(12:0/14:1(9Z)/14:1(9Z)/24:1(9Z)); CL(12:0/14:1(9Z)/14:1(9Z)/26:0); CL(12:0/14:1(9Z)/14:1(9Z)/26:1(11Z)); CL(12:0/14:1(9Z)/14:1(9Z)/26:1(9Z)); CL(12:0/14:1(9Z)/14:1(9Z)/28:0); CL(12:0/14:1(9Z)/14:1(9Z)/28:1(11Z)); CL(12:0/14:1(9Z)/14:1(9Z)/28:1(9Z)); CL(12:0/14:1(9Z)/14:1(9Z)/30:0); CL(12:0/14:1(9Z)/15:0/23:1(11Z)); CL(12:0/14:1(9Z)/15:0/23:1(9Z)); CL(12:0/14:1(9Z)/15:0/25:0); CL(12:0/14:1(9Z)/15:0/25:1(11Z)); CL(12:0/14:1(9Z)/15:0/25:1(9Z)); CL(12:0/14:1(9Z)/15:0/27:0); CL(12:0/14:1(9Z)/15:0/27:1(11Z)); CL(12:0/14:1(9Z)/15:0/27:1(9Z)); CL(12:0/14:1(9Z)/15:0/29:0); CL(12:0/14:1(9Z)/15:1(11Z)/23:1(11Z)); CL(12:0/14:1(9Z)/15:1(11Z)/23:1(9Z)); CL(12:0/14:1(9Z)/15:1(11Z)/25:0); CL(12:0/14:1(9Z)/15:1(11Z)/25:1(11Z)); CL(12:0/14:1(9Z)/15:1(11Z)/25:1(9Z)); CL(12:0/14:1(9Z)/15:1(11Z)/27:0); CL(12:0/14:1(9Z)/15:1(11Z)/27:1(11Z)); CL(12:0/14:1(9Z)/15:1(11Z)/27:1(9Z)); CL(12:0/14:1(9Z)/15:1(11Z)/29:0); CL(12:0/14:1(9Z)/15:1(9Z)/23:1(11Z)); CL(12:0/14:1(9Z)/15:1(9Z)/23:1(9Z)); CL(12:0/14:1(9Z)/15:1(9Z)/25:0); CL(12:0/14:1(9Z)/15:1(9Z)/25:1(11Z)); CL(12:0/14:1(9Z)/15:1(9Z)/25:1(9Z)); CL(12:0/14:1(9Z)/15:1(9Z)/27:0); CL(12:0/14:1(9Z)/15:1(9Z)/27:1(11Z)); CL(12:0/14:1(9Z)/15:1(9Z)/27:1(9Z)); CL(12:0/14:1(9Z)/15:1(9Z)/29:0); CL(12:0/14:1(9Z)/16:0/18:0); CL(12:0/14:1(9Z)/16:0/18:1(11Z)); CL(12:0/14:1(9Z)/16:0/18:1(9Z)); CL(12:0/14:1(9Z)/16:0/20:0); CL(12:0/14:1(9Z)/16:0/20:1(11Z)); CL(12:0/14:1(9Z)/16:0/20:1(13Z)); CL(12:0/14:1(9Z)/16:0/22:0); CL(12:0/14:1(9Z)/16:0/22:1(11Z)); CL(12:0/14:1(9Z)/16:0/22:1(9Z)); CL(12:0/14:1(9Z)/16:0/24:0); CL(12:0/14:1(9Z)/16:0/24:1(11Z)); CL(12:0/14:1(9Z)/16:0/24:1(9Z)); CL(12:0/14:1(9Z)/16:0/26:0); CL(12:0/14:1(9Z)/16:0/26:1(11Z)); CL(12:0/14:1(9Z)/16:0/26:1(9Z)); CL(12:0/14:1(9Z)/16:0/28:0); CL(12:0/14:1(9Z)/16:0/28:1(11Z)); CL(12:0/14:1(9Z)/16:0/28:1(9Z)); CL(12:0/14:1(9Z)/16:0/30:0); CL(12:0/14:1(9Z)/16:1(11Z)/18:0); CL(12:0/14:1(9Z)/16:1(11Z)/18:1(11Z)); CL(12:0/14:1(9Z)/16:1(11Z)/18:1(9Z)); CL(12:0/14:1(9Z)/16:1(11Z)/20:0); CL(12:0/14:1(9Z)/16:1(11Z)/20:1(11Z)); CL(12:0/14:1(9Z)/16:1(11Z)/20:1(13Z)); CL(12:0/14:1(9Z)/16:1(11Z)/22:0); CL(12:0/14:1(9Z)/16:1(11Z)/22:1(11Z)); CL(12:0/14:1(9Z)/16:1(11Z)/22:1(9Z)); CL(12:0/14:1(9Z)/16:1(11Z)/24:0); CL(12:0/14:1(9Z)/16:1(11Z)/24:1(11Z)); CL(12:0/14:1(9Z)/16:1(11Z)/24:1(9Z)); CL(12:0/14:1(9Z)/16:1(11Z)/26:0); CL(12:0/14:1(9Z)/16:1(11Z)/26:1(11Z)); CL(12:0/14:1(9Z)/16:1(11Z)/26:1(9Z)); CL(12:0/14:1(9Z)/16:1(11Z)/28:0); CL(12:0/14:1(9Z)/16:1(11Z)/28:1(11Z)); CL(12:0/14:1(9Z)/16:1(11Z)/28:1(9Z)); CL(12:0/14:1(9Z)/16:1(11Z)/30:0); CL(12:0/14:1(9Z)/16:1(9Z)/18:0); CL(12:0/14:1(9Z)/16:1(9Z)/18:1(11Z)); CL(12:0/14:1(9Z)/16:1(9Z)/18:1(9Z)); CL(12:0/14:1(9Z)/16:1(9Z)/20:0); CL(12:0/14:1(9Z)/16:1(9Z)/20:1(11Z)); CL(12:0/14:1(9Z)/16:1(9Z)/20:1(13Z)); CL(12:0/14:1(9Z)/16:1(9Z)/22:0); CL(12:0/14:1(9Z)/16:1(9Z)/22:1(11Z)); CL(12:0/14:1(9Z)/16:1(9Z)/22:1(9Z)); CL(12:0/14:1(9Z)/16:1(9Z)/24:0); CL(12:0/14:1(9Z)/16:1(9Z)/24:1(11Z)); CL(12:0/14:1(9Z)/16:1(9Z)/24:1(9Z)); CL(12:0/14:1(9Z)/16:1(9Z)/26:0); CL(12:0/14:1(9Z)/16:1(9Z)/26:1(11Z)); CL(12:0/14:1(9Z)/16:1(9Z)/26:1(9Z)); CL(12:0/14:1(9Z)/16:1(9Z)/28:0); CL(12:0/14:1(9Z)/16:1(9Z)/28:1(11Z)); CL(12:0/14:1(9Z)/16:1(9Z)/28:1(9Z)); CL(12:0/14:1(9Z)/16:1(9Z)/30:0); CL(12:0/14:1(9Z)/18:0/18:0); CL(12:0/14:1(9Z)/18:0/18:1(11Z)); CL(12:0/14:1(9Z)/18:0/18:1(9Z)); CL(12:0/14:1(9Z)/18:0/20:0)